Organism: Homo sapiens
Source: CollecTRI2
Regulator class: DNA-binding transcription factor
Content: signed links from curated resources and from text mining of abstracts (ExTRI2); counts in brackets are statements of an increase or a decrease

Activated targets (11):
- KIT (KIT proto-oncogene, receptor tyrosine kinase): ExTRI2, GOA, SIGNOR (6 up, 0 down); PMID 22328502, 24591295
- NOBOX (NOBOX oogenesis homeobox): ExTRI2; PMID 28504655
- LHX8 (LIM homeobox 8): ExTRI2; PMID 28504655
- NR1H3 (nuclear receptor subfamily 1 group H member 3): ExTRI2 (2 up, 0 down); PMID 38123542
- KL (klotho): ExTRI2; PMID 35127476
- SYCP1 (synaptonemal complex protein 1): ExTRI2; PMID 26869299
- CDKN1A (cyclin dependent kinase inhibitor 1A): ExTRI2 (2 up, 0 down); PMID 24858206
- ABCG1 (ATP binding cassette subfamily G member 1): ExTRI2; PMID 38123542
- ABCA1 (ATP binding cassette subfamily A member 1): ExTRI2; PMID 38123542
- SOHLH1 (spermatogenesis and oogenesis specific basic helix-loop-helix 1): ExTRI2 (3 up, 0 down); PMID 25003626, 19014927
- SYCP3 (synaptonemal complex protein 3): ExTRI2; PMID 26869299

Repressed targets (9):
- APC (APC regulator of Wnt signaling pathway): ExTRI2 (1 up, 1 down); PMID 30720232
- CCND1 (cyclin D1): ExTRI2 (0 up, 3 down); PMID 24858206
- CXCL8 (C-X-C motif chemokine ligand 8): ExTRI2, CytReg (2 up, 4 down); PMID 27384482
- DNMT3A (DNA methyltransferase 3 alpha): ExTRI2 (1 up, 1 down); PMID 35127476
- H19 (H19 imprinted maternally expressed transcript): ExTRI2 (0 up, 2 down); PMID 36287177
- HIF1A (hypoxia inducible factor 1 subunit alpha): ExTRI2 (0 up, 3 down); PMID 34158392
- MMP9 (matrix metallopeptidase 9): ExTRI2 (0 up, 3 down); PMID 26153894
- NUP62 (nucleoporin 62): ExTRI2; PMID 37875506
- STRA8 (stimulated by retinoic acid 8): ExTRI2 (0 up, 5 down); PMID 25603532

Targets with no sign in the literature, given a positive sign by the database's default rules (7):
- HORMAD2 (HORMA domain containing 2): ExTRI2; PMID 26869299
- DMC1 (DNA meiotic recombinase 1): ExTRI2; PMID 26869299
- SQSTM1 (sequestosome 1): ExTRI2; PMID 37875506
- PRDM7 (PR/SET domain 7): ExTRI2; PMID 26869299
- HORMAD1 (HORMA domain containing 1): ExTRI2; PMID 26869299
- SYCP2 (synaptonemal complex protein 2): ExTRI2; PMID 26869299
- MSH4 (mutS homolog 4): ExTRI2; PMID 26869299

Regulator: SOHLH2 (spermatogenesis and oogenesis specific basic helix-loop-helix 2)
